Text mining of the figure suggests these Mus musculus genes: Smad1, Ido1, Foxp3

Caption: Here we present a schematic of the immunosuppressive pathways throughout the brain tumor and molecular inhibitors that reverse the potent immunosuppression. It has previously been demonstrated that glioblastoma multiforme (GBM) cells, as well as tumor-resident dendritic cells (DC) and myeloid-derived suppressor cells (mSC) express indoleamine 2,3 dioxygenase 1 (IDO1). IDO1 expression is regulated by the Jak/STAT and NF-κB pathways, which can be induced by IFN-γ- and TGF-β-receptor activation, respectively. IDO1 is a cytoplasmic enzyme that metabolizes tryptophan (Tryp.) to kynurenine (Kyn.), the latter of which has a potently suppressive effect on T effector responses and an inducing effect on Treg function. In contrast, IDO1 can also directly activate NF-κB signaling which is able to maintain and/or upregulate TGF-β expression. The increased TGF-β levels reinforce Treg-expressed CTLA-4 and GITR. CTLA-4 directly interacts with B7.1 (CD80) and B7.2 (CD86) on DCs, resulting in downregulation of further T cell stimulation. The GBM and mSC both express TGF-β, which can synergize with PD-L1 to suppress the T cell effector response. By targeting one of more of these immunoregulatory pathways regulated by GBM, it may be possible to reverse the immunosuppression. Candidate targets for immunoregulatory suppression are shown in red. Note: Although IDO1 expression and signaling are only shown in GBM cells, a similar mechanistic pattern is presumed to also occur in DC and mSC. TCON: conventional CD4+FoxP3− T cell; TREG: regulatory CD4+FoxP3+ T cell; TC: cytotoxic CD8+ T cell; 1-MT (1-methyl tryptophan): inhibitor of IDO1; PS1145: inhibitor of the NF-κB pathway; DTA-1: monoclonal agonistic antibody for GITR; Ipilimumab: humanized monoclonal antibody for CTLA-4; LY2109761: TGF-β receptor kinase inhibitor; MDX-1106: monoclonal antibody to PD-1; Anti-Gr1: mSC-depleting antibody; Daclizumab: Humanized anti-CD25 (IL-2Rα). [, , , , –]
Paper: Recent developments on immunotherapy for brain cancer. Derek Wainwright, et al. Expert Opin Emerg Drugs. ;17(2):181-202. PMC3361622, F4
Pathway figure: Recent developments on immunotherapy for brain cancer
